Organism: Salmonella heidelberg (strain SL476)

Sub-pathway: CMP-3-deoxy-D-manno-octulosonate from 3-deoxy-D-manno-octulosonate and CTP
Step 1 of 1: 3-deoxy-manno-octulosonate cytidylyltransferase, gene kdsB (SeHA_C1086), UniProt B4TDQ5, EC 2.7.7.38
  3-deoxy-alpha-D-manno-oct-2-ulosonate + CTP = CMP-3-deoxy-beta-D-manno-octulosonate + diphosphate [RHEA:23448]
  Location: Cytoplasm
  Function: Activates KDO (a required 8-carbon sugar) for incorporation into bacterial lipopolysaccharide in Gram-negative bacteria.
  Evidence for the pathway: by sequence model

Pathway: CMP-3-deoxy-D-manno-octulosonate biosynthesis (nucleotide-sugar biosynthesis) in Salmonella heidelberg (strain SL476).
